Sh2d1a (MGI:MGI:1328352)
GO-CAM causal activity model. Organism: Mus musculus.

Annotated activities:
- Sh2d1a acts causally upstream of or within humoral immune response [mutant phenotype: PMID 12529646]
- Sh2d1a acts causally upstream of or within positive regulation of natural killer cell mediated cytotoxicity [mutant phenotype: PMID 16127454]
- Sh2d1a has protein binding; input Slamf1 [physical interaction: PMID 10970095]